Possible Homo sapiens genes, matched automatically to the figure's text: PCSK9, LDLR, USP8, HMGCR, USP2

Caption: Boxed items are treatments currently approved to lower LDL cholesterol. (1) Statin treatment targets HMGCR, the rate-limiting enzyme of the mevalonate pathway, lowering cellular cholesterol and activating SREBP-2. (2) SREBP-2 is also inhibited by an E3 ubiquitin ligase MARCH6, and transcriptionally induces LDLR expression, which increases LDL uptake. (3) LDLR is bound by extracellular PCSK9, leading to its lysosomal degradation. Anti-PCSK9 monoclonal antibodies including evolocumab and alirocumab are approved to block the PCSK9-induced LDLR degradation to maintain LDL uptake. (4) The sterol sensor LXR transcriptionally induces IDOL which, (5) with its cognate E2 ubiquitin ligase UBE2D, ubiquitylates LDLR for lysosomal degradation. (6) LDLR’s subsequent deubiquitylation by USP8 is necessary to sort it into the lysosomal degradation pathway. (7) Inhibition of DUB activity has been shown to induce IDOL expression via an unknown transcription factor binding site (TFBS). (8) MARCH6 also inhibits HMGCR, lowering cholesterol biosynthetic intermediates that would activate LXR and IDOL transcription. The coloured proteins depict the new pathway described in this issue by Nelson and Sorrentino et al. (9) USP2’s DUB activity decreases the ubiquitylation of both IDOL and LDLR, protecting the former from proteasomal degradation and the latter from lysosomal degradation. USP2 activity therefore maintains membrane expression of LDLR and LDL uptake.
Paper: Foiling IDOL to help control cholesterol. Andrew J. Brown, et al. Circ Res. ;118(3):371-373. PMC4903173, F1
Pathway figure: Foiling IDOL to help control cholesterol
